A tailoring enzyme of natural product biosynthesis.

Organism: Phaeosphaeria sp. TTI001159
Cluster: Roseopurpurin C, Roseopurpurin D, Roseopurpurin G (MIBiG BGC0003094)
Entry pending

Reaction 1: methylation. SAM (S-adenosyl-L-methionine)-dependent O-methylation of roseopurpurin intermediate.
  CC1=C2OC(=O)c3c(C)cc(O)c(C)c3O[C@@H]2[C@@](C)(O)[C@H](O)C1=O => CO[C@@]1(C)[C@H](O)C(=O)C(C)=C2OC(=O)c3c(C)cc(O)c(C)c3O[C@@H]21 (Yields roseopurpurin C and its C-4 epimer roesopurpurin D as the last step of the biosynthetic cascade.)
  reaction SMARTS: [#6:6]-[#6:11]-1=[#6:12]-2-[#8:13]-[#6:15](=[O:14])-[c:20]3[c:25](-[#6:17])[c:24][c:23](-[#8:19])[c:22](-[#6:16])[c:21]3-[#8:18]-[#6@@H:10]-2[C@@:9]([#6:5])([#8:27])[#6@H:8](-[#8:26])-[#6:7]-1=[O:4]>>[#6]-[#8:27][C@@:9]1([#6:5])[#6@H:8](-[#8:26])-[#6:7](=[O:4])-[#6:11](-[#6:6])=[#6:12]-2-[#8:13]-[#6:15](=[O:14])-[c:20]3[c:25](-[#6:17])[c:24][c:23](-[#8:19])[c:22](-[#6:16])[c:21]3-[#8:18]-[#6@H:10]1-2 
  evidence: Heterologous expression; doi:10.1073/pnas.2310522120

References: doi:10.1073/pnas.2310522120

The enzyme is ProsF, O-methyltransferase (MITE MITE0000166; genpept WPM83325.1).